N-Ethylacetamide
KEGG compound C21404

Properties:
  Formula: C4H9NO
  Exact mass: 87.0684
  Mol weight: 87.12

Reactions:
  2-Acetamidoethylphosphonate <=> N-Ethylacetamide (R11480)

Pathways:
  Phosphonate and phosphinate metabolism (map00440)

Cross-references:
  PubChem: 328082947
